Relations of Homo sapiens FICD in Comparative Toxicogenomics Database, through Pathway Commons
This database curates links between chemicals and genes. Its gene-to-gene pairs are inferred by rule, often only because both genes are linked to the same chemical, so the cited papers may not show a direct effect.

FICD has its expression controlled by PPARA [PMID 19710929].
FICD is affected by 17beta-estradiol [PMID 20106945]; 17beta-hydroxy-5alpha-androstan-3-one [PMID 29581250]; 2,2',4,4'-Tetrabromodiphenyl ether [PMID 19095052]; 2-palmitoylglycerol [PMID 37199045]; Copper [PMID 20971185]; Polystyrenes [PMID 25102311]; aflatoxin B1 [PMID 22100608]; aristolochic acid A [PMID 33212167]; benzo[a]pyrene [PMID 27901495]; celastrol [PMID 17010675]; copper(II) sulfate [PMID 19549813]; cyclosporin A [PMID 20106945, 21632981, 25562108, 27989131]; gedunin [PMID 17010675]; iron dichloride [PMID 35984750]; methyl methanesulfonate [PMID 23649840]; paracetamol [PMID 29067470]; perfluorooctanoic acid [PMID 36326898]; pirinixic acid [PMID 19710929]; silicon dioxide [PMID 25895662]; sunitinib [PMID 31533062]; tamoxifen [PMID 15590111]; thapsigargin [PMID 22378314]; tunicamycin [PMID 22378314, 29453283]; urethane [PMID 28818685].